ethanol degradation

Organism: Saccharomyces cerevisiae S288C
Source: YeastPathways SGD 22.5

Reactions in order:
1. ethanol + NAD+ <=> acetaldehyde + NADH + H+ (EC 1.1.1.1; ALCOHOL-DEHYDROG-RXN)
   enzyme: alcohol dehydrogenase, encoded by ADH5 (YBR145W); evidence: experimental, PMID 12499363. Note: Dickinson et al have shown that any one of the ethanol dehydrogenases (Adh1, Adh2, Adh3, Adh4, Adh5), as well as the formaldehyde dehydrogenase Sfa1, can catalyze the final step of amino acid catabolism (conversion of an aldehyde to a long chain or complex alcohol) in the yeast Saccharomyces cerevisiae [PMID 12499363].
   enzyme: ethanol dehydrogenase, encoded by ADH3 (YMR083W); evidence: experimental, PMID 3546317
   enzyme: ethanol dehydrogenase, encoded by ADH2 (YMR303C); evidence: experimental, PMID 12499363
   enzyme: ethanol dehydrogenase, encoded by ADH1 (YOL086C); evidence: experimental, PMID 320000
   enzyme: alcohol dehydrogenase IV, encoded by ADH4 (YGL256W)
2. acetaldehyde + H2O + NAD+ => acetate + NADH + 2 H+ (EC 1.2.1.3; RXN66-3)
   enzyme: aldehyde dehydrogenase (NAD(+)), encoded by ALD2 (YMR170C), ALD3 (YMR169C)
3. coenzyme A + acetate + ATP <=> acetyl-CoA + diphosphate + AMP (EC 6.2.1.1; ACETATE--COA-LIGASE-RXN)
   enzyme: acetyl CoA synthetase, encoded by ACS1 (YAL054C), ACS2 (YLR153C); evidence: experimental, PMID 8910545

Genes (9): ADH5, ADH3, ADH2, ADH1, ADH4, ALD2, ALD3, ACS1, ACS2

Identifier: PWY3O-4300
Pathway class: Ethanol Degradation
Linked pathways: ethanol -> superpathway of glucose fermentation; acetyl-CoA -> TCA cycle, aerobic respiration -> glyoxylate cycle
References: PMID 2171877, 11024040, 9123965, 20863251, 25326522, 18479436, 15864308, 11495982, 9392076, 9675847

Summary:
S. cerevisiae, as a Crabtree-positive yeast, predominantly ferments pyruvate to ethanol in high glucose conditions. When glucose or other preferred carbon sources are depleted, S. cerevisiae switches to aerobic respiration and utilizes ethanol as carbon source instead, a phenomenon known as diauxic shift. Ethanol degradation is a three-step pathway that begins with the oxidation of ethanol to acetaldehyde by alcohol dehydrogenase (ADH). Aldehyde dehydrogenase (ALD) then converts acetaldehyde to acetate, which acetyl-CoA synthetase (ACS) subsequently ligates with coenzyme A to produce acetyl-CoA. 

Alcohol and aldehyde dehydrogenase each have several isozymes in S. cerevisiae. Of the alcohol dehydrogenases involved in catalyzing interconversion between ethanol and acetaldehyde, the cytosolic enzyme Adh2p is thought to preferentially catalyze ethanol oxidation to acetaldehyde due to its relatively low Km for ethanol. ADH2 is glucose-repressed and activated by Cat8p and Adr1p. The oxidation of acetaldehyde to acetate is catalyzed by both cytosolic and mitochondrial aldehyde dehydrogenase, of which the main isoforms (Ald6p and Ald4p, respectively) are important for growth on ethanol.

References: [PMID 9123965][PMID 20863251][PMID 25326522][PMID 18479436][PMID 15864308][PMID 11495982][PMID 9392076][PMID 9675847]
